Reaction: (10S)-Juvenile hormone III diol + H2O <=> (10S)-Juvenile hormone III acid diol + Methanol
KEGG reaction R08150

Equation
(10S)-Juvenile hormone III diol + H2O <=> (10S)-Juvenile hormone III acid diol + Methanol

Compounds
  H2O (C00001, H2O)
  Methanol (C00132, CH4O)
  (10S)-Juvenile hormone III diol (C16505, C16H28O4)
  (10S)-Juvenile hormone III acid diol (C16506, C15H26O4)

Substrate-product pairs
  (10S)-Juvenile hormone III diol / (10S)-Juvenile hormone III acid diol (RC00460)
  Methanol / (10S)-Juvenile hormone III diol (RC00461)

Pathways
  Insect hormone biosynthesis (map00981)

Enzymes
  juvenile-hormone esterase (EC 3.1.1.59)

Orthologs
  juvenile-hormone esterase (JHE, K01063)

Comment
  juvenile hormone III diol acylhydrolase
